Organism: Homo sapiens

Components:
EPOP (Elongin BC and Polycomb repressive complex 2-associated protein, UniProt A6NHQ4)
EED (Polycomb protein EED, UniProt O75530), 1 copy
RBBP4 (Histone-binding protein RBBP4, UniProt Q09028), 1 copy
SUZ12 (Polycomb protein SUZ12, UniProt Q15022), 1 copy
EZH1 (Histone-lysine N-methyltransferase EZH1, UniProt Q92800)
MTF2 (Metal-response element-binding transcription factor 2, UniProt Q9Y483)

EC: 2.1.1.356
Rhea reactions: RHEA:60292
PDB structures: 7KTP
EMDB maps: EMD-23025
Evidence: biological system reconstruction evidence based on inference from background scientific knowledge used in manual assertion (ECO:0005547)
References: PMID 35800061, PMID 33514705

Complex: Polycomb repressive complex 2.1, EZH1-RBBP4-PCL2-EPOP variant
Complex Portal accession: CPX-2318
Also called: ESC/E(Z) complex; PRC2.1 complex

Histone-lysine N-methyltransferase which trimethylates Lys-10 (H3K9me3) and Lys-28 on histone H3 (H3K27me3) leading to transcriptional silencing of genes critical for development and stem cell differentiation. Also mediates mono and dimethylation of H3K27. PRC2 is preferably targeted to CpG islands in cells. EZH1-containing PRC2 displays a high binding affinity towards nucleosomes and exhibits chromatin compaction activity. MTF2 regulates the transcriptional networks during embryonic stem cell self-renewal and differentiation EPOP acts as a bridge between the PRC2 complex and the elongin BC E3 ubiquitin ligase complexes. This interaction is required to fine-tune the transcriptional status of polycomb group target genes in embryonic stem cells by restricting excessive activity of the PRC2 complex.

Properties: The core of PRC2 is organized into an upper catalytic lobe comprised of EZH1/2, EED, and the C-terminus of SUZ12, and a lower regulatory lobe containing RBBP4/7 and the N-terminus of SUZ12.

Gene Ontology: negative regulation of transcription by RNA polymerase II (GO:0000122); nucleus (GO:0005634); heterochromatin formation (GO:0031507); ESC/E(Z) complex (GO:0035098); histone methyltransferase activity (H3-K27 specific) (GO:0046976)